CACNA1H
Type: protein
Organism: Homo sapiens
Identifier: O95180
Protein name: Voltage-dependent T-type calcium channel subunit alpha-1H

Curated causal relations that act on it:
- SCNN1A (Epithelial sodium channel subunit alpha) up-regulates the activity of CACNA1H by binding.
  Evidence (PMID 30736831; Homo sapiens, brain): This study describes the functional interaction between Cav3.2 calcium channels and the Epithelial Sodium Channel (ENaC). β- and γ-ENaC subunits could be co-immunoprecipitated with Cav3.2 calcium channels from brain lysates, dorsal horn and lumbar dorsal root ganglia. Αβγ-ENaC channels enhanced Cav3.2 calcium channel trafficking to the plasma membrane in tsA-201 cells. This effect was reciprocal such that Cav3.2 channel expression also enhanced β-ENaC trafficking to the cell surface. these findings reveal ENaC as an interactor and potential regulator of Cav3.2 calcium channels expressed in neuronal tissues.
- SCNN1B (Epithelial sodium channel subunit beta) up-regulates the activity of CACNA1H by binding.
  Evidence (PMID 30736831; Homo sapiens, brain): This study describes the functional interaction between Cav3.2 calcium channels and the Epithelial Sodium Channel (ENaC). β- and γ-ENaC subunits could be co-immunoprecipitated with Cav3.2 calcium channels from brain lysates, dorsal horn and lumbar dorsal root ganglia. Αβγ-ENaC channels enhanced Cav3.2 calcium channel trafficking to the plasma membrane in tsA-201 cells. This effect was reciprocal such that Cav3.2 channel expression also enhanced β-ENaC trafficking to the cell surface. these findings reveal ENaC as an interactor and potential regulator of Cav3.2 calcium channels expressed in neuronal tissues.
- SCNN1G (Epithelial sodium channel subunit gamma) up-regulates the activity of CACNA1H by binding.
  Evidence (PMID 30736831; Homo sapiens, brain): This study describes the functional interaction between Cav3.2 calcium channels and the Epithelial Sodium Channel (ENaC). β- and γ-ENaC subunits could be co-immunoprecipitated with Cav3.2 calcium channels from brain lysates, dorsal horn and lumbar dorsal root ganglia. Αβγ-ENaC channels enhanced Cav3.2 calcium channel trafficking to the plasma membrane in tsA-201 cells. This effect was reciprocal such that Cav3.2 channel expression also enhanced β-ENaC trafficking to the cell surface. these findings reveal ENaC as an interactor and potential regulator of Cav3.2 calcium channels expressed in neuronal tissues.
- Calcineurin (complex: PPP3R1, PPP3CA) up-regulates the activity of CACNA1H by dephosphorylation at Ser2137 (RDLRRLYsVDAQGFL).
  Evidence (PMID 38001892; Mus musculus, CAD cell): we also discovered that a novel CaMKII-phosphorylated site, S2137, underwent dephosphorylation by calcineurin.
- CAMK2A (Calcium/calmodulin-dependent protein kinase type II subunit alpha) down-regulates the activity of CACNA1H by phosphorylation at Ser2137 (RDLRRLYsVDAQGFL).
  Evidence (PMID 38001892; Mus musculus, CAD cell): we also discovered that a novel CaMKII-phosphorylated site, S2137, underwent dephosphorylation by calcineurin.
- PRKACA (cAMP-dependent protein kinase catalytic subunit alpha) down-regulates the activity of CACNA1H by phosphorylation at Ser1107 (LPDSRRGsSSSGDPP), Ser1144 (AWSSRRSsWSSLGRA).
  Evidence (PMID 19131331; Homo sapiens): Here, we identify protein kinase A (PKA) as a molecular switch that allows Gbeta(2)gammax dimers to effect voltage-independent inhibition of Ca(v)3.2 channels. Inhibition requires phosphorylation of Ser(1107), a critical serine residue on the II-III loop of the channel pore protein. S1107A prevents inhibition of unitary currents by recombinant Gbeta(2)gamma(2) dimers but does not disrupt dimer binding nor change its specificity.